Caption: (a) A schematic model for transcriptional regulation of tarsal repatterning genes to form the tarsal segments. After leg amputation, epidermal growth factor receptor (EGFR) signaling and Gb'dac induce a high level of Gb'Dll expression in the blastema. Then, low Gb'Dll expression induces Gb'dac expression in the proximal presumptive tarsal segment 1. In the distal presumptive tarsal segments 2 and 3, high Gb'Dll activity represses Gb'dac expression and induces the expression of Gb'Egfr, Gb'al, Gb'BarH, and Gb'bab, which establish the pattern of tarsal segments 2 and 3 along the proximodistal axis. Gb'dac expression represses Gb'bab expression in the distal tarsal segment 1. (b) A schematic illustration of the Ds/Ft signaling cascades in regeneration of the tibia to regulate tibial cell proliferation. Ds/Fat and Hippo signaling suppresses the activity of the Yki/Sd and Yki/Mad complexes, where Mad activity is regulated by Dpp signaling. Both complexes control growth in part by regulating bantam and Cyclin E, which regulates cell proliferation. Expression of Gb'dac in the presumptive tibia is regulated by downstream genes of the Hippo signaling pathway. Gb'dac activated by formation of a complex with unknown factor(s) may induce cell proliferation.
Paper: Involvement of dachshund and Distal-less in distal pattern formation of the cricket leg during regeneration. Yoshiyasu Ishimaru, et al. Sci Rep. 2015;5:8387. PMC4323655, Figure 8
Pathway figure: Involvement of dachshund and Distal-less in distal pattern formation of the cricket leg during regeneration
